Methylmethionine sulfonium chloride (JAN)
KEGG drug D00177
Also called: L-Methylmethionine sulfonium chloride; Cabagin U (TN)

[Properties]
  Formula: C6H14NO2S. Cl
  Exact mass: 199.0434
  Mol weight: 199.70

[Efficacy]
  Anti-ulcerative

[Class]
  Gastrointestinal agent
  DG01975  Agents for peptic ulcer
  DG02008  Gastric mucosal protectant

[Classification]
  Anatomical Therapeutic Chemical (ATC) classification > A ALIMENTARY TRACT AND METABOLISM > A02 DRUGS FOR ACID RELATED DISORDERS > A02B DRUGS FOR PEPTIC ULCER AND GASTRO-OESOPHAGEAL REFLUX DISEASE (GORD) > A02BX Other drugs for peptic ulcer and gastro-oesophageal reflux disease (GORD) > A02BX04 Methiosulfonium chloride
  Therapeutic category of drugs in Japan > 2  Agents affecting individual organs > 23  Digestive organ agents > 232  Peptic ulcer agents > 2321  Methylmethionines
  Risk category of Japanese OTC drugs > Third-class OTC drugs > Inorganic and organic chemicals > Methylmethionine sulfonium chloride
  Drug groups > Gastrointestinal agent > DG01975  Agents for peptic ulcer > DG02008  Gastric mucosal protectant

[Comment]
  Same as: C04078
  Therapeutic category: 2321
  ATC code: A02BX04
  Product: D00177<JP>

[Cross-references]
  CAS: 1115-84-0
  PubChem: 7847245
  ChEBI: 6884
  LigandBox: D00177
  NIKKAJI: J246.885I
